# YdcR regulon

Organism: Dechloromonas aromatica RCB
Source: RegPrecise 3
Regulator type: Transcription factor
Size: 5 genes in 3 operons
Method: comparative genomics reconstruction; positions are relative to the first gene's start codon

Regulated operons:
- COG1845-Daro_0444. Site: ATCTTTTTGTTTCGT-(9)-ACCTGATCCGTTGAT at -103 (score 6.2). Genes: COG1845 (Daro_0445): Cytochrome c oxidase polypeptide III (EC 1.9.3.1); Daro_0444: hypothetical protein.
- COG1845-Daro_1064. Sites: ATCTGTGCCTATCGA-(10)-TTCTGTTTCTGTGCA at -94 (score 7.7); TTCTGTTTCTGTGCA-(10)-AACTGAAACAATACG at -69 (score 7.3). Genes: COG1845 (Daro_1065): Cytochrome c oxidase polypeptide III (EC 1.9.3.1); Daro_1064: hypothetical protein.
- COG0348. Site: ATCTGTTCCTATAAG-(10)-ATCTGAAACTGTTTC at -96 (score 9.4). Genes: COG0348 (Daro_1066): Polyferredoxin.

Regulator family: GntR/MocR
Regulator locus tag: Daro_1063
Regulog: YdcR - Various betaproteobacteria
